RHEA:25593: 2-succinyl-5-enolpyruvyl-6-hydroxy-3-cyclohexene-1-carboxylic-acid synthase (part 2 of 2)

Enzyme classification: EC 2.2.1.9, 2-succinyl-5-enolpyruvyl-6-hydroxy-3-cyclohexene-1-carboxylic-acid synthase
Equation: isochorismate + 2-oxoglutarate + H(+) = 5-enolpyruvoyl-6-hydroxy-2-succinyl-cyclohex-3-ene-1-carboxylate + CO2
Left side:
- isochorismate [isochorismate(2−)]: CHEBI:29780; formula C10H8O6, charge -2; SMILES C=C(O[C@H]1C=CC=C(C(=O)[O-])[C@@H]1O)C(=O)[O-]
- 2-oxoglutarate [2-oxoglutarate(2−)]: CHEBI:16810; formula C5H4O5, charge -2; SMILES O=C([O-])CCC(=O)C(=O)[O-]
- H(+) [hydron]: CHEBI:15378; formula H, charge 1; SMILES [H+]
Right side:
- 5-enolpyruvoyl-6-hydroxy-2-succinyl-cyclohex-3-ene-1-carboxylate [(1R,2S,5S,6S)-2-(3-carboxylatopropanoyl)-5-[(1-carboxylatovinyl)oxy]-6-hydroxycyclohex-3-ene-1-carboxylate]: CHEBI:58818; formula C14H13O9, charge -3; SMILES C=C(O[C@H]1C=C[C@H](C(=O)CCC(=O)[O-])[C@@H](C(=O)[O-])[C@@H]1O)C(=O)[O-]
- CO2 [carbon dioxide]: CHEBI:16526; formula CO2, charge 0; SMILES O=C=O
Reaction SMILES (left to right): C=C(O[C@H]1C=CC=C(C(=O)[O-])[C@@H]1O)C(=O)[O-].O=C([O-])CCC(=O)C(=O)[O-].[H+]>>C=C(O[C@H]1C=C[C@H](C(=O)CCC(=O)[O-])[C@@H](C(=O)[O-])[C@@H]1O)C(=O)[O-].O=C=O
Status: approved, chemically balanced.
Gene Ontology function: GO:0070204 2-succinyl-5-enolpyruvyl-6-hydroxy-3-cyclohexene-1-carboxylic-acid synthase activity
Cross-references: EcoCyc 2.5.1.64-RXN; MetaCyc 2.5.1.64-RXN; KEGG R08165

- Mycolicibacterium paratuberculosis (strain ATCC BAA-968 / K-10) (Mycobacterium paratuberculosis): menD, 2-succinyl-5-enolpyruvyl-6-hydroxy-3-cyclohexene-1-carboxylate synthase (Q73SM1; by sequence model)
- Mycolicibacterium smegmatis (strain ATCC 700084 / mc(2)155) (Mycobacterium smegmatis): menD, 2-succinyl-5-enolpyruvyl-6-hydroxy-3-cyclohexene-1-carboxylate synthase (A0QRG5; by sequence model)
- Mycolicibacterium vanbaalenii (strain DSM 7251 / JCM 13017 / BCRC 16820 / KCTC 9966 / NRRL B-24157 / PYR-1) (Mycobacterium vanbaalenii): menD, 2-succinyl-5-enolpyruvyl-6-hydroxy-3-cyclohexene-1-carboxylate synthase (A1T3R3; by sequence model)
- Myxococcus xanthus (strain DK1622): menD, 2-succinyl-5-enolpyruvyl-6-hydroxy-3-cyclohexene-1-carboxylate synthase (Q1D6K1; by sequence model)
- Natronomonas pharaonis (strain ATCC 35678 / DSM 2160 / CIP 103997 / JCM 8858 / NBRC 14720 / NCIMB 2260 / Gabara) (Halobacterium pharaonis): menD, 2-succinyl-5-enolpyruvyl-6-hydroxy-3-cyclohexene-1-carboxylate synthase (Q3IQZ0; by sequence model)
- Nocardia farcinica (strain IFM 10152): menD, 2-succinyl-5-enolpyruvyl-6-hydroxy-3-cyclohexene-1-carboxylate synthase (Q5YPA6; by sequence model)
- Nocardioides sp. (strain ATCC BAA-499 / JS614): menD, 2-succinyl-5-enolpyruvyl-6-hydroxy-3-cyclohexene-1-carboxylate synthase (A1SE17; by sequence model)
- Nostoc sp. (strain PCC 7120 / SAG 25.82 / UTEX 2576): menD, 2-succinyl-5-enolpyruvyl-6-hydroxy-3-cyclohexene-1-carboxylate synthase (Q8YZZ2; by sequence model)
- Oceanobacillus iheyensis (strain DSM 14371 / CIP 107618 / JCM 11309 / KCTC 3954 / HTE831): menD, 2-succinyl-5-enolpyruvyl-6-hydroxy-3-cyclohexene-1-carboxylate synthase (Q8CZD8; by sequence model)
- Paenarthrobacter aurescens (strain TC1): menD, 2-succinyl-5-enolpyruvyl-6-hydroxy-3-cyclohexene-1-carboxylate synthase (A1R996; by sequence model)
- Parabacteroides distasonis (strain ATCC 8503 / DSM 20701 / CIP 104284 / JCM 5825 / NCTC 11152): menD, 2-succinyl-5-enolpyruvyl-6-hydroxy-3-cyclohexene-1-carboxylate synthase (A6LB35; by sequence model)
- Parasynechococcus marenigrum (strain WH8102): menD, 2-succinyl-5-enolpyruvyl-6-hydroxy-3-cyclohexene-1-carboxylate synthase (Q7U7I5; by sequence model)
- Pasteurella multocida (strain Pm70): menD, 2-succinyl-5-enolpyruvyl-6-hydroxy-3-cyclohexene-1-carboxylate synthase (Q9CPI4; by sequence model)
- Pectobacterium atrosepticum (strain SCRI 1043 / ATCC BAA-672) (Erwinia carotovora subsp. atroseptica): menD, 2-succinyl-5-enolpyruvyl-6-hydroxy-3-cyclohexene-1-carboxylate synthase (Q6D7W4; by sequence model)
- Pectobacterium carotovorum subsp. carotovorum (strain PC1): menD, 2-succinyl-5-enolpyruvyl-6-hydroxy-3-cyclohexene-1-carboxylate synthase (C6DBP2; by sequence model)
- Pelodictyon phaeoclathratiforme (strain DSM 5477 / BU-1): menD, 2-succinyl-5-enolpyruvyl-6-hydroxy-3-cyclohexene-1-carboxylate synthase (B4SET5; by sequence model)
- Phocaeicola vulgatus (strain ATCC 8482 / DSM 1447 / JCM 5826 / CCUG 4940 / NBRC 14291 / NCTC 11154) (Bacteroides vulgatus): menD, 2-succinyl-5-enolpyruvyl-6-hydroxy-3-cyclohexene-1-carboxylate synthase (A6L313; by sequence model)
- Photobacterium profundum (strain SS9): menD, 2-succinyl-5-enolpyruvyl-6-hydroxy-3-cyclohexene-1-carboxylate synthase (Q6LNX3; by sequence model)
- Photorhabdus laumondii subsp. laumondii (strain DSM 15139 / CIP 105565 / TT01) (Photorhabdus luminescens subsp. laumondii): menD, 2-succinyl-5-enolpyruvyl-6-hydroxy-3-cyclohexene-1-carboxylate synthase (Q7N2K3; by sequence model)
- Porphyromonas gingivalis (strain ATCC BAA-308 / W83): menD, 2-succinyl-5-enolpyruvyl-6-hydroxy-3-cyclohexene-1-carboxylate synthase (Q7MUI9; by sequence model)
- Prochlorococcus marinus (strain AS9601): menD, 2-succinyl-5-enolpyruvyl-6-hydroxy-3-cyclohexene-1-carboxylate synthase (A2BQ88; by sequence model)
- Prochlorococcus marinus (strain MIT 9215): menD, 2-succinyl-5-enolpyruvyl-6-hydroxy-3-cyclohexene-1-carboxylate synthase (A8G3X3; by sequence model)
- Prochlorococcus marinus (strain MIT 9301): menD, 2-succinyl-5-enolpyruvyl-6-hydroxy-3-cyclohexene-1-carboxylate synthase (A3PBY1; by sequence model)
- Prochlorococcus marinus (strain MIT 9303): menD, 2-succinyl-5-enolpyruvyl-6-hydroxy-3-cyclohexene-1-carboxylate synthase (A2CAW2; by sequence model)
- Prochlorococcus marinus (strain MIT 9312): menD, 2-succinyl-5-enolpyruvyl-6-hydroxy-3-cyclohexene-1-carboxylate synthase (Q31BS7; by sequence model)
- Prochlorococcus marinus (strain MIT 9313): menD, 2-succinyl-5-enolpyruvyl-6-hydroxy-3-cyclohexene-1-carboxylate synthase (Q7V8E7; by sequence model)
- Prochlorococcus marinus (strain MIT 9515): menD, 2-succinyl-5-enolpyruvyl-6-hydroxy-3-cyclohexene-1-carboxylate synthase (A2BVS0; by sequence model)
- Prochlorococcus marinus (strain NATL1A): menD, 2-succinyl-5-enolpyruvyl-6-hydroxy-3-cyclohexene-1-carboxylate synthase (A2C165; by sequence model)
- Prochlorococcus marinus (strain NATL2A): menD, 2-succinyl-5-enolpyruvyl-6-hydroxy-3-cyclohexene-1-carboxylate synthase (Q46LU3; by sequence model)
- Prochlorococcus marinus (strain SARG / CCMP1375 / SS120): menD, 2-succinyl-5-enolpyruvyl-6-hydroxy-3-cyclohexene-1-carboxylate synthase (Q7VBN8; by sequence model)
- Prochlorococcus marinus subsp. pastoris (strain CCMP1986 / NIES-2087 / MED4): menD, 2-succinyl-5-enolpyruvyl-6-hydroxy-3-cyclohexene-1-carboxylate synthase (Q7V277; by sequence model)
- Prosthecochloris aestuarii (strain DSM 271 / SK 413): menD, 2-succinyl-5-enolpyruvyl-6-hydroxy-3-cyclohexene-1-carboxylate synthase (B4S4J4; by sequence model)
- Proteus mirabilis (strain HI4320): menD, 2-succinyl-5-enolpyruvyl-6-hydroxy-3-cyclohexene-1-carboxylate synthase (B4EZ42; by sequence model)
- Protochlamydia amoebophila (strain UWE25): menD, 2-succinyl-5-enolpyruvyl-6-hydroxy-3-cyclohexene-1-carboxylate synthase (Q6MCA7; by sequence model)
- Psychromonas ingrahamii (strain DSM 17664 / CCUG 51855 / 37): menD, 2-succinyl-5-enolpyruvyl-6-hydroxy-3-cyclohexene-1-carboxylate synthase (A1SRV2; by sequence model)
- Renibacterium salmoninarum (strain ATCC 33209 / DSM 20767 / JCM 11484 / NBRC 15589 / NCIMB 2235): menD, 2-succinyl-5-enolpyruvyl-6-hydroxy-3-cyclohexene-1-carboxylate synthase (A9WRT6; by sequence model)
- Rhodococcus erythropolis (strain PR4 / NBRC 100887): menD, 2-succinyl-5-enolpyruvyl-6-hydroxy-3-cyclohexene-1-carboxylate synthase (C0ZV17; by sequence model)
- Rhodococcus jostii (strain RHA1): menD, 2-succinyl-5-enolpyruvyl-6-hydroxy-3-cyclohexene-1-carboxylate synthase (Q0SF82; by sequence model)
- Rhodococcus opacus (strain B4): menD, 2-succinyl-5-enolpyruvyl-6-hydroxy-3-cyclohexene-1-carboxylate synthase (C1AYZ0; by sequence model)
- Rippkaea orientalis (strain PCC 8801 / RF-1) (Cyanothece sp. (strain PCC 8801)): menD, 2-succinyl-5-enolpyruvyl-6-hydroxy-3-cyclohexene-1-carboxylate synthase (B7K0T5; by sequence model)
- Roseiflexus castenholzii (strain DSM 13941 / HLO8): menD, 2-succinyl-5-enolpyruvyl-6-hydroxy-3-cyclohexene-1-carboxylate synthase (A7NRP8; by sequence model)
- Roseiflexus sp. (strain RS-1): menD, 2-succinyl-5-enolpyruvyl-6-hydroxy-3-cyclohexene-1-carboxylate synthase (A5UPB5; by sequence model)
- Rubrobacter xylanophilus (strain DSM 9941 / JCM 11954 / NBRC 16129 / PRD-1): menD, 2-succinyl-5-enolpyruvyl-6-hydroxy-3-cyclohexene-1-carboxylate synthase (Q1AS21; by sequence model)
- Saccharopolyspora erythraea (strain ATCC 11635 / DSM 40517 / JCM 4748 / NBRC 13426 / NCIMB 8594 / NRRL 2338): menD, 2-succinyl-5-enolpyruvyl-6-hydroxy-3-cyclohexene-1-carboxylate synthase (A4FPV1; by sequence model)
- Salinibacter ruber (strain DSM 13855 / M31): menD, 2-succinyl-5-enolpyruvyl-6-hydroxy-3-cyclohexene-1-carboxylate synthase (Q2S2V6; by sequence model)
- Salmonella agona (strain SL483): menD, 2-succinyl-5-enolpyruvyl-6-hydroxy-3-cyclohexene-1-carboxylate synthase (B5EZI8; by sequence model)
- Salmonella arizonae (strain ATCC BAA-731 / CDC346-86 / RSK2980): menD, 2-succinyl-5-enolpyruvyl-6-hydroxy-3-cyclohexene-1-carboxylate synthase (A9MJB6; by sequence model)
- Salmonella choleraesuis (strain SC-B67): menD, 2-succinyl-5-enolpyruvyl-6-hydroxy-3-cyclohexene-1-carboxylate synthase (Q57M47; by sequence model)
- Salmonella dublin (strain CT_02021853): menD, 2-succinyl-5-enolpyruvyl-6-hydroxy-3-cyclohexene-1-carboxylate synthase (B5FPE8; by sequence model)
- Salmonella enteritidis PT4 (strain P125109): menD, 2-succinyl-5-enolpyruvyl-6-hydroxy-3-cyclohexene-1-carboxylate synthase (B5R2Z0; by sequence model)
- Salmonella gallinarum (strain 287/91 / NCTC 13346): menD, 2-succinyl-5-enolpyruvyl-6-hydroxy-3-cyclohexene-1-carboxylate synthase (B5RCD4; by sequence model)
- Salmonella heidelberg (strain SL476): menD, 2-succinyl-5-enolpyruvyl-6-hydroxy-3-cyclohexene-1-carboxylate synthase (B4TBH6; by sequence model)
- Salmonella newport (strain SL254): menD, 2-succinyl-5-enolpyruvyl-6-hydroxy-3-cyclohexene-1-carboxylate synthase (B4SYY1; by sequence model)
- Salmonella paratyphi A (strain AKU_12601): menD, 2-succinyl-5-enolpyruvyl-6-hydroxy-3-cyclohexene-1-carboxylate synthase (B5BCN6; by sequence model)
- Salmonella paratyphi A (strain ATCC 9150 / SARB42): menD, 2-succinyl-5-enolpyruvyl-6-hydroxy-3-cyclohexene-1-carboxylate synthase (Q5PN76; by sequence model)
- Salmonella paratyphi B (strain ATCC BAA-1250 / SPB7): menD, 2-succinyl-5-enolpyruvyl-6-hydroxy-3-cyclohexene-1-carboxylate synthase (A9N5A2; by sequence model)
- Salmonella paratyphi C (strain RKS4594): menD, 2-succinyl-5-enolpyruvyl-6-hydroxy-3-cyclohexene-1-carboxylate synthase (C0Q059; by sequence model)
- Salmonella schwarzengrund (strain CVM19633): menD, 2-succinyl-5-enolpyruvyl-6-hydroxy-3-cyclohexene-1-carboxylate synthase (B4TPJ2; by sequence model)
- Salmonella typhi: menD, 2-succinyl-5-enolpyruvyl-6-hydroxy-3-cyclohexene-1-carboxylate synthase (Q8Z533; by sequence model)
- Salmonella typhimurium (strain LT2 / SGSC1412 / ATCC 700720): menD, 2-succinyl-5-enolpyruvyl-6-hydroxy-3-cyclohexene-1-carboxylate synthase (Q8ZNE8; by sequence model)
- Serratia proteamaculans (strain 568): menD, 2-succinyl-5-enolpyruvyl-6-hydroxy-3-cyclohexene-1-carboxylate synthase (A8GGZ1; by sequence model)
- Shewanella amazonensis (strain ATCC BAA-1098 / SB2B): menD, 2-succinyl-5-enolpyruvyl-6-hydroxy-3-cyclohexene-1-carboxylate synthase (A1SBA6; by sequence model)
- Shewanella baltica (strain OS155 / ATCC BAA-1091): menD, 2-succinyl-5-enolpyruvyl-6-hydroxy-3-cyclohexene-1-carboxylate synthase (A3CYZ9; by sequence model)
- Shewanella baltica (strain OS185): menD, 2-succinyl-5-enolpyruvyl-6-hydroxy-3-cyclohexene-1-carboxylate synthase (A6WTY4; by sequence model)
- Shewanella baltica (strain OS195): menD, 2-succinyl-5-enolpyruvyl-6-hydroxy-3-cyclohexene-1-carboxylate synthase (A9KU65; by sequence model)
- Shewanella frigidimarina (strain NCIMB 400): menD, 2-succinyl-5-enolpyruvyl-6-hydroxy-3-cyclohexene-1-carboxylate synthase (Q089C0; by sequence model)
- Shewanella halifaxensis (strain HAW-EB4): menD, 2-succinyl-5-enolpyruvyl-6-hydroxy-3-cyclohexene-1-carboxylate synthase (B0TNX0; by sequence model)
- Shewanella loihica (strain ATCC BAA-1088 / PV-4): menD, 2-succinyl-5-enolpyruvyl-6-hydroxy-3-cyclohexene-1-carboxylate synthase (A3QJ17; by sequence model)
- Shewanella oneidensis (strain ATCC 700550 / JCM 31522 / CIP 106686 / LMG 19005 / NCIMB 14063 / MR-1): menD, 2-succinyl-5-enolpyruvyl-6-hydroxy-3-cyclohexene-1-carboxylate synthase (Q8E8T4; by sequence model)
- Shewanella pealeana (strain ATCC 700345 / ANG-SQ1): menD, 2-succinyl-5-enolpyruvyl-6-hydroxy-3-cyclohexene-1-carboxylate synthase (A8H9P4; by sequence model)
- Shewanella putrefaciens (strain CN-32 / ATCC BAA-453): menD, 2-succinyl-5-enolpyruvyl-6-hydroxy-3-cyclohexene-1-carboxylate synthase (A4Y259; by sequence model)
- Shewanella sediminis (strain HAW-EB3): menD, 2-succinyl-5-enolpyruvyl-6-hydroxy-3-cyclohexene-1-carboxylate synthase (A8FPR6; by sequence model)
- Shewanella sp. (strain ANA-3): menD, 2-succinyl-5-enolpyruvyl-6-hydroxy-3-cyclohexene-1-carboxylate synthase (A0L2B4; by sequence model)
- Shewanella sp. (strain MR-4): menD, 2-succinyl-5-enolpyruvyl-6-hydroxy-3-cyclohexene-1-carboxylate synthase (Q0HDN7; by sequence model)
- Shewanella sp. (strain MR-7): menD, 2-succinyl-5-enolpyruvyl-6-hydroxy-3-cyclohexene-1-carboxylate synthase (Q0HPY8; by sequence model)
- Shewanella sp. (strain W3-18-1): menD, 2-succinyl-5-enolpyruvyl-6-hydroxy-3-cyclohexene-1-carboxylate synthase (A1RPV7; by sequence model)
- Shewanella woodyi (strain ATCC 51908 / MS32): menD, 2-succinyl-5-enolpyruvyl-6-hydroxy-3-cyclohexene-1-carboxylate synthase (B1KM97; by sequence model)
- Shigella boydii serotype 18 (strain CDC 3083-94 / BS512): menD, 2-succinyl-5-enolpyruvyl-6-hydroxy-3-cyclohexene-1-carboxylate synthase (B2TW50; by sequence model)
- Shigella boydii serotype 4 (strain Sb227): menD, 2-succinyl-5-enolpyruvyl-6-hydroxy-3-cyclohexene-1-carboxylate synthase (Q31YJ3; by sequence model)
- Shigella dysenteriae serotype 1 (strain Sd197): menD, 2-succinyl-5-enolpyruvyl-6-hydroxy-3-cyclohexene-1-carboxylate synthase (Q32DS4; by sequence model)
- Shigella flexneri: menD, 2-succinyl-5-enolpyruvyl-6-hydroxy-3-cyclohexene-1-carboxylate synthase (Q821B0; by sequence model)
- Shigella flexneri serotype 5b (strain 8401): menD, 2-succinyl-5-enolpyruvyl-6-hydroxy-3-cyclohexene-1-carboxylate synthase (Q0T2L9; by sequence model)
- Shigella sonnei (strain Ss046): menD, 2-succinyl-5-enolpyruvyl-6-hydroxy-3-cyclohexene-1-carboxylate synthase (Q3YZU2; by sequence model)
- Sorangium cellulosum (strain So ce56) (Polyangium cellulosum (strain So ce56)): menD, 2-succinyl-5-enolpyruvyl-6-hydroxy-3-cyclohexene-1-carboxylate synthase (A9GFL5; by sequence model)
- Staphylococcus aureus (strain COL): menD, 2-succinyl-5-enolpyruvyl-6-hydroxy-3-cyclohexene-1-carboxylate synthase (Q5HH40; by sequence model)
- Staphylococcus aureus (strain JH1): menD, 2-succinyl-5-enolpyruvyl-6-hydroxy-3-cyclohexene-1-carboxylate synthase (A6U0L1; by sequence model)
- Staphylococcus aureus (strain JH9): menD, 2-succinyl-5-enolpyruvyl-6-hydroxy-3-cyclohexene-1-carboxylate synthase (A5IRS9; by sequence model)
- Staphylococcus aureus (strain MRSA252): menD, 2-succinyl-5-enolpyruvyl-6-hydroxy-3-cyclohexene-1-carboxylate synthase (Q6GI39; by sequence model)
- Staphylococcus aureus (strain MSSA476): menD, 2-succinyl-5-enolpyruvyl-6-hydroxy-3-cyclohexene-1-carboxylate synthase (Q6GAG9; by sequence model)
- Staphylococcus aureus (strain MW2): menD, 2-succinyl-5-enolpyruvyl-6-hydroxy-3-cyclohexene-1-carboxylate synthase (Q8NXA2; by sequence model)
- Staphylococcus aureus (strain Mu3 / ATCC 700698): menD, 2-succinyl-5-enolpyruvyl-6-hydroxy-3-cyclohexene-1-carboxylate synthase (A7X0S7; by sequence model)
- Staphylococcus aureus (strain Mu50 / ATCC 700699): menD, 2-succinyl-5-enolpyruvyl-6-hydroxy-3-cyclohexene-1-carboxylate synthase (Q99V50; by sequence model)
- Staphylococcus aureus (strain N315): menD, 2-succinyl-5-enolpyruvyl-6-hydroxy-3-cyclohexene-1-carboxylate synthase (Q7A6B1; by sequence model)
- Staphylococcus aureus (strain NCTC 8325 / PS 47): menD, 2-succinyl-5-enolpyruvyl-6-hydroxy-3-cyclohexene-1-carboxylate synthase (Q2FZL7; by sequence model)
- Staphylococcus aureus (strain Newman): menD, 2-succinyl-5-enolpyruvyl-6-hydroxy-3-cyclohexene-1-carboxylate synthase (A6QFQ3; by sequence model)
- Staphylococcus aureus (strain USA300 / TCH1516): menD, 2-succinyl-5-enolpyruvyl-6-hydroxy-3-cyclohexene-1-carboxylate synthase (A8Z0D7; by sequence model)
- Staphylococcus aureus (strain USA300): menD, 2-succinyl-5-enolpyruvyl-6-hydroxy-3-cyclohexene-1-carboxylate synthase (Q2FI34; by sequence model)
- Staphylococcus aureus (strain bovine RF122 / ET3-1): menD, 2-succinyl-5-enolpyruvyl-6-hydroxy-3-cyclohexene-1-carboxylate synthase (Q2YX30; by sequence model)
- Staphylococcus epidermidis (strain ATCC 12228 / FDA PCI 1200): menD, 2-succinyl-5-enolpyruvyl-6-hydroxy-3-cyclohexene-1-carboxylate synthase (Q8CPQ5; by sequence model)
- Staphylococcus epidermidis (strain ATCC 35984 / DSM 28319 / BCRC 17069 / CCUG 31568 / BM 3577 / RP62A): menD, 2-succinyl-5-enolpyruvyl-6-hydroxy-3-cyclohexene-1-carboxylate synthase (Q5HQC5; by sequence model)
- Staphylococcus haemolyticus (strain JCSC1435): menD, 2-succinyl-5-enolpyruvyl-6-hydroxy-3-cyclohexene-1-carboxylate synthase (Q4L547; by sequence model)
- Staphylococcus saprophyticus subsp. saprophyticus (strain ATCC 15305 / DSM 20229 / NCIMB 8711 / NCTC 7292 / S-41): menD, 2-succinyl-5-enolpyruvyl-6-hydroxy-3-cyclohexene-1-carboxylate synthase (Q49WG6; by sequence model)
- Synechococcus elongatus (strain ATCC 33912 / PCC 7942 / FACHB-805) (Anacystis nidulans R2): menD, 2-succinyl-5-enolpyruvyl-6-hydroxy-3-cyclohexene-1-carboxylate synthase (Q31NA4; by sequence model)
- Synechococcus sp. (strain ATCC 27144 / PCC 6301 / SAUG 1402/1) (Anacystis nidulans): menD, 2-succinyl-5-enolpyruvyl-6-hydroxy-3-cyclohexene-1-carboxylate synthase (Q5N5V7; by sequence model)
- Synechococcus sp. (strain CC9311): menD, 2-succinyl-5-enolpyruvyl-6-hydroxy-3-cyclohexene-1-carboxylate synthase (Q0I9Z1; by sequence model)
- Synechococcus sp. (strain CC9605): menD, 2-succinyl-5-enolpyruvyl-6-hydroxy-3-cyclohexene-1-carboxylate synthase (Q3AKK3; by sequence model)
- Synechococcus sp. (strain CC9902): menD, 2-succinyl-5-enolpyruvyl-6-hydroxy-3-cyclohexene-1-carboxylate synthase (Q3AVF6; by sequence model)
- Synechococcus sp. (strain JA-2-3B'a(2-13)) (Cyanobacteria bacterium Yellowstone B-Prime): menD, 2-succinyl-5-enolpyruvyl-6-hydroxy-3-cyclohexene-1-carboxylate synthase (Q2JK10; by sequence model)
- Synechococcus sp. (strain JA-3-3Ab) (Cyanobacteria bacterium Yellowstone A-Prime): menD, 2-succinyl-5-enolpyruvyl-6-hydroxy-3-cyclohexene-1-carboxylate synthase (Q2JY06; by sequence model)
- Synechococcus sp. (strain RCC307): menD, 2-succinyl-5-enolpyruvyl-6-hydroxy-3-cyclohexene-1-carboxylate synthase (A5GT34; by sequence model)
- Synechococcus sp. (strain WH7803): menD, 2-succinyl-5-enolpyruvyl-6-hydroxy-3-cyclohexene-1-carboxylate synthase (A5GKI2; by sequence model)
- Synechocystis sp. (strain ATCC 27184 / PCC 6803 / Kazusa): menD, 2-succinyl-5-enolpyruvyl-6-hydroxy-3-cyclohexene-1-carboxylate synthase (Q55725; by sequence model)
- Syntrophus aciditrophicus (strain SB): menD, 2-succinyl-5-enolpyruvyl-6-hydroxy-3-cyclohexene-1-carboxylate synthase (Q2LXE3; by sequence model)
- Thermobifida fusca (strain YX): menD, 2-succinyl-5-enolpyruvyl-6-hydroxy-3-cyclohexene-1-carboxylate synthase (Q47Q20; by sequence model)
- Thermosynechococcus vestitus (strain NIES-2133 / IAM M-273 / BP-1): menD, 2-succinyl-5-enolpyruvyl-6-hydroxy-3-cyclohexene-1-carboxylate synthase (Q8DMI6; by sequence model)
- Trichodesmium erythraeum (strain IMS101): menD, 2-succinyl-5-enolpyruvyl-6-hydroxy-3-cyclohexene-1-carboxylate synthase (Q10XD8; by sequence model)
- Trichormus variabilis (strain ATCC 29413 / PCC 7937) (Anabaena variabilis): menD, 2-succinyl-5-enolpyruvyl-6-hydroxy-3-cyclohexene-1-carboxylate synthase (Q3M3Y3; by sequence model)
- Vibrio atlanticus (strain LGP32) (Vibrio splendidus (strain Mel32)): menD, 2-succinyl-5-enolpyruvyl-6-hydroxy-3-cyclohexene-1-carboxylate synthase (B7VHY7; by sequence model)
- Vibrio campbellii (strain ATCC BAA-1116): menD, 2-succinyl-5-enolpyruvyl-6-hydroxy-3-cyclohexene-1-carboxylate synthase (A7MZS0; by sequence model)
- Vibrio cholerae serotype O1 (strain ATCC 39315 / El Tor Inaba N16961): menD, 2-succinyl-5-enolpyruvyl-6-hydroxy-3-cyclohexene-1-carboxylate synthase (Q9KQM3; by sequence model)
- Vibrio cholerae serotype O1 (strain ATCC 39541 / Classical Ogawa 395 / O395): menD, 2-succinyl-5-enolpyruvyl-6-hydroxy-3-cyclohexene-1-carboxylate synthase (A5F6T1; by sequence model)
- Vibrio cholerae serotype O1 (strain M66-2): menD, 2-succinyl-5-enolpyruvyl-6-hydroxy-3-cyclohexene-1-carboxylate synthase (C3LNS6; by sequence model)
- Vibrio parahaemolyticus serotype O3:K6 (strain RIMD 2210633): menD, 2-succinyl-5-enolpyruvyl-6-hydroxy-3-cyclohexene-1-carboxylate synthase (Q87R69; by sequence model)
- Vibrio vulnificus (strain CMCP6): menD, 2-succinyl-5-enolpyruvyl-6-hydroxy-3-cyclohexene-1-carboxylate synthase (Q8D820; by sequence model)
- Vibrio vulnificus (strain YJ016): menD, 2-succinyl-5-enolpyruvyl-6-hydroxy-3-cyclohexene-1-carboxylate synthase (Q7MMF6; by sequence model)
- Yersinia enterocolitica serotype O:8 / biotype 1B (strain NCTC 13174 / 8081): menD, 2-succinyl-5-enolpyruvyl-6-hydroxy-3-cyclohexene-1-carboxylate synthase (A1JKT8; by sequence model)
- Yersinia pestis: menD, 2-succinyl-5-enolpyruvyl-6-hydroxy-3-cyclohexene-1-carboxylate synthase (Q7CJ76; by sequence model)
- Yersinia pestis (strain Pestoides F): menD, 2-succinyl-5-enolpyruvyl-6-hydroxy-3-cyclohexene-1-carboxylate synthase (A4TM08; by sequence model)
- Yersinia pestis bv. Antiqua (strain Angola): menD, 2-succinyl-5-enolpyruvyl-6-hydroxy-3-cyclohexene-1-carboxylate synthase (A9R6J0; by sequence model)
- Yersinia pestis bv. Antiqua (strain Antiqua): menD, 2-succinyl-5-enolpyruvyl-6-hydroxy-3-cyclohexene-1-carboxylate synthase (Q1C6D7; by sequence model)
- Yersinia pestis bv. Antiqua (strain Nepal516): menD, 2-succinyl-5-enolpyruvyl-6-hydroxy-3-cyclohexene-1-carboxylate synthase (Q1CHS9; by sequence model)
- Yersinia pseudotuberculosis serotype I (strain IP32953): menD, 2-succinyl-5-enolpyruvyl-6-hydroxy-3-cyclohexene-1-carboxylate synthase (Q669C7; by sequence model)
- Yersinia pseudotuberculosis serotype IB (strain PB1/+): menD, 2-succinyl-5-enolpyruvyl-6-hydroxy-3-cyclohexene-1-carboxylate synthase (B2K7Z3; by sequence model)
- Yersinia pseudotuberculosis serotype O:1b (strain IP 31758): menD, 2-succinyl-5-enolpyruvyl-6-hydroxy-3-cyclohexene-1-carboxylate synthase (A7FGT2; by sequence model)
- Yersinia pseudotuberculosis serotype O:3 (strain YPIII): menD, 2-succinyl-5-enolpyruvyl-6-hydroxy-3-cyclohexene-1-carboxylate synthase (B1JH88; by sequence model)

Literature: PMID:17760421
